# TNF-alpha/NF-kappa B signaling complex 8

Organism: Homo sapiens

## Subunits
Hsp90 co-chaperone Cdc37 (CDC37, UniProt Q16543). Co-chaperone that binds to numerous kinases and promotes their interaction with the Hsp90 complex, resulting in stabilization and promotion of their activity
Peptidyl-prolyl cis-trans isomerase FKBP5 (FKBP5, UniProt Q13451), EC 5.2.1.8. Interacts with functionally mature heterooligomeric progesterone receptor complexes along with HSP90 and TEBP
Heat shock protein HSP 90-alpha (HSP90AA1, UniProt P07900). Molecular chaperone that promotes the maturation, structural maintenance and proper regulation of specific target proteins involved for instance in cell cycle control and signal transduction. Undergoes a functional cycle that is linked to its ATPase activity which is essential for its chaperone activity. This cycle probably induces conformational changes in the client proteins, thereby causing their activation. Interacts dynamically with various co-chaperones that modulate its substrate recognition, ATPase cycle and chaperone function (PubMed:11274138, PubMed:15577939, PubMed:15937123, PubMed:27353360, PubMed:29127155). Engages with a range of client protein classes via its interaction with various co-chaperone proteins or complexes, that act as adapters, simultaneously able to interact with the specific client and the central chaperone itself (PubMed:29127155). Recruitment of ATP and co-chaperone followed by client protein forms a functional chaperone. After the completion of the chaperoning process, properly folded client protein and co-chaperone leave HSP90 in an ADP-bound partially open conformation and finally, ADP is released from HSP90 which acquires an open conformation for the next cycle (PubMed:27295069, PubMed:26991466). Apart from its chaperone activity, it also plays a role in the regulation of the transcription machinery. HSP90 and its co-chaperones modulate transcription at least at three different levels (PubMed:25973397). In the first place, they alter the steady-state levels of certain transcription factors in response to various physiological cues(PubMed:25973397). Second, they modulate the activity of certain epigenetic modifiers, such as histone deacetylases or DNA methyl transferases, and thereby respond to the change in the environment (PubMed:25973397). Third, they participate in the eviction of histones from the promoter region of certain genes and thereby turn on gene expression (PubMed:25973397). Binds bacterial lipopolysaccharide (LPS) and mediates LPS-induced inflammatory response, including TNF secretion by monocytes (PubMed:11276205). Antagonizes STUB1-mediated inhibition of TGF-beta signaling via inhibition of STUB1-mediated SMAD3 ubiquitination and degradation (PubMed:24613385).
Heat shock protein HSP 90-beta (HSP90AB1, UniProt P08238). Molecular chaperone that promotes the maturation, structural maintenance and proper regulation of specific target proteins involved for instance in cell cycle control and signal transduction. Undergoes a functional cycle that is linked to its ATPase activity. This cycle probably induces conformational changes in the client proteins, thereby causing their activation. Interacts dynamically with various co-chaperones that modulate its substrate recognition, ATPase cycle and chaperone function.
Inhibitor of nuclear factor kappa-B kinase subunit epsilon (IKBKE, UniProt Q14164), EC 2.7.11.10. Phosphorylates inhibitors of NF-kappa-B thus leading to the dissociation of the inhibitor/NF-kappa-B complex and ultimately the degradation of the inhibitor. May play a special role in the immune response. Protects cells against DNA damage- induced cell death
Kinectin (KTN1, UniProt Q86UP2). Receptor for kinesin thus involved in kinesin-driven vesicle motility. Accumulates in integrin-based adhesion complexes (IAC) upon integrin aggregation by fibronectin.